Reciprocal antagonism by TLR4 oncogenic and TGFB tumor suppressor pathways
Alcohol, TLR4-TGF-β Antagonism, and Liver Cancer. Hidekazu Tsukamoto, et al. Hepatol Int. ;8(Suppl 2):408-412. PMC4900455, Figure 2

Reciprocal antagonism by TLR4 oncogenic and TGF-β tumor suppressor pathways. TLR4 is ectopically upregulated in hepatocytes by HCV NS5A and activated by endotoxemia caused by alcohol intake or obesity. Activated TLR4 induces the pluripotency factor NANOG to generate tumor-initiating stem cell-like cells (TICs) partly via compromised TGF-β pathway by IGF2BP3 and YAP1 induced by NANOG. Conversely, defective TGF-β pathway upregulates TLR4 and causes liver tumorigenesis.

Automatic matches of the figure's words to Homo sapiens gene names (unchecked): IGF2BP3, YAP1, NANOG, SMAD3, STAT3
